1-hexadecanoyl-2-(9Z-octadecenoyl)-sn-glycero-3-phospho-L-serine + H2O = 2-(9Z-octadecenoyl)-sn-glycero-3-phospho-L-serine + hexadecanoate + H(+)
Rhea reaction RHEA:43968

Left side:
- 1-hexadecanoyl-2-(9Z-octadecenoyl)-sn-glycero-3-phospho-L-serine [1-palmitoyl-2-oleoyl-sn-glycero-3-phosphoserine(1−)]: CHEBI:75029; formula C40H75NO10P, charge -1; SMILES CCCCCCCC/C=C\CCCCCCCC(=O)O[C@H](COC(=O)CCCCCCCCCCCCCCC)COP(=O)([O-])OC[C@H]([NH3+])C(=O)[O-]
- H2O [water]: CHEBI:15377; formula H2O, charge 0; SMILES O
Right side:
- 2-(9Z-octadecenoyl)-sn-glycero-3-phospho-L-serine [2-oleoyl-sn-glycero-3-phosphoserine(1−)]: CHEBI:77342; formula C24H45NO9P, charge -1; SMILES CCCCCCCC/C=C\CCCCCCCC(=O)O[C@H](CO)COP(=O)([O-])OC[C@H]([NH3+])C(=O)[O-]
- hexadecanoate: CHEBI:7896; formula C16H31O2, charge -1; SMILES CCCCCCCCCCCCCCCC(=O)[O-]
- H(+) [hydron]: CHEBI:15378; formula H, charge 1; SMILES [H+]
Reaction SMILES (left to right): CCCCCCCC/C=C\CCCCCCCC(=O)O[C@H](COC(=O)CCCCCCCCCCCCCCC)COP(=O)([O-])OC[C@H]([NH3+])C(=O)[O-].[H]O[H]>>CCCCCCCC/C=C\CCCCCCCC(=O)O[C@H](CO)COP(=O)([O-])OC[C@H]([NH3+])C(=O)[O-].CCCCCCCCCCCCCCCC(=O)[O-].[H+]
Status: approved, chemically balanced.
Gene Ontology function: GO:0008970 glycerophospholipid phospholipase A1 activity
Specific form of: a 1,2-diacyl-sn-glycero-3-phospho-L-serine + H2O = a 2-acyl-sn-glycero-3-phospho-L-serine + a fatty acid + H(+) (RHEA:42212)

Enzymes curated in Swiss-Prot (6 proteins, 4 organisms):
- Caenorhabditis elegans: ipla-1, Intracellular phospholipase A1 (G5EEM9; physiological direction left-to-right; experimental; PMID:20668164)
- Homo sapiens (Human): DDHD2, Triacylglycerol hydrolase DDHD2 (O94830; physiological direction left-to-right; experimental; PMID:11788596); DDHD1, Phospholipase DDHD1 (Q8NEL9; physiological direction left-to-right; by similarity)
- Mus musculus (Mouse): Ddhd2, Triacylglycerol hydrolase DDHD2 (Q80Y98; physiological direction left-to-right; by similarity); Ddhd1, Phospholipase DDHD1 (Q80YA3; physiological direction left-to-right; experimental; PMID:30221923)
- Bos taurus (Bovine): DDHD1, Phospholipase DDHD1 (O46606; physiological direction left-to-right; by similarity)

Literature: PMID:30221923, PMID:20668164, PMID:11788596
